MNXR150917: monacolin L acid,[reduced NADPH---hemoprotein reductase]:oxygen oxidoreductase (8-hydroxylating)

Reaction: monacolin L carboxylate + [Reduced NADPH---hemoprotein reductase] + O2 = monacolin J carboxylate + [Oxidized NADPH---hemoprotein reductase] + H2O
Not balanced or not checked.
Compounds:
- monacolin L carboxylate (MNXM145623; chebi:79044), C19H29O4, charge -1, SMILES C[C@H]1C=C2C=C[C@H](C)[C@H](CC[C@@H](O)C[C@@H](O)CC(=O)[O-])[C@H]2CC1
- [Reduced NADPH---hemoprotein reductase] (MNXM728239; keggC:C03024)
- O2 (MNXM735438; chebi:15379), O2, charge 0, SMILES O=O
- monacolin J carboxylate (MNXM145769; chebi:79035), C19H29O5, charge -1, SMILES C[C@H]1C=C2C=C[C@H](C)[C@H](CC[C@@H](O)C[C@@H](O)CC(=O)[O-])[C@H]2[C@@H](O)C1
- [Oxidized NADPH---hemoprotein reductase] (MNXM729103; keggC:C03161)
- H2O (WATER; mnx:WATER), H2O, charge 0, SMILES [H]O[H]
EC numbers: 1.14.14.125 (monacolin L hydroxylase)

The same reaction in each source database:
- KEGG R10794 (monacolin L acid,[reduced NADPH---hemoprotein reductase]:oxygen oxidoreductase (8-hydroxylating)): Monacolin L acid + Oxygen + [Reduced NADPH---hemoprotein reductase] <=> Monacolin J acid + [Oxidized NADPH---hemoprotein reductase] + H2O
